Target: HOOK2
Organism: Homo sapiens
Identifier: Q96ED9
Protein name: Protein Hook homolog 2

Regulation collected from pathway and interaction resources:
- AR (Androgen receptor) regulates transcription of HOOK2 [HTRIdb; PMID 20610535]
- Transcription factors without a cited paper, each regulates transcription of HOOK2: SP1 [ReMap, RegNetwork, TRED, DoRothEA confidence B]
- Binding partners, no direction known: ABLIM1 [HPRD, SPIKE; PMID 16189514]; AKTIP [HINT, HPRD, HuRI, IntAct, Lit-BM-17, SPIKE; PMID 18799622, 32073997, 33961781, 16189514, 23414517, 31515488, 26186194]; AP1M1 [HINT, HuRI; PMID 32073997]; APEX2 [HPRD, SPIKE; PMID 16189514]; CCDC33 [HPRD, SPIKE; PMID 16189514, 17145710]; EPS8 [HPRD, SPIKE; PMID 16189514]; FAM107A [HPRD, SPIKE; PMID 16189514, 17145710]; HOOK1 [HPRD, Lit-BM-17; PMID 18799622]; HOOK2 [HINT, HPRD; PMID 18799622, 32073997]; KAT7 [HPRD, SPIKE; PMID 16189514]; KIAA0408 [HPRD, SPIKE; PMID 16189514]; MCM10 [HPRD, SPIKE; PMID 16189514]; PSMF1 [HPRD, SPIKE; PMID 16189514, 16713569]; RALBP1 [HPRD, HuRI, SPIKE; PMID 16189514]; RIBC2 [HPRD, SPIKE; PMID 16189514]; SUV39H1 [HuRI, IntAct; PMID 21516116, 25416956]; USP2 [HPRD, HuRI, SPIKE; PMID 16189514]; UTP14A [HPRD, SPIKE; PMID 16189514]; ZNF250 [HPRD, HuRI, SPIKE; PMID 16189514]; ZNF638 [HPRD, SPIKE; PMID 16189514]

Intercellular roles and location: intracellular